PKD2: pathway-derived functional interactions
Reactome functional interaction network. Organism: Homo sapiens.

- PKD2 is acted on by [expression control] EP300.